RAB1B (RAB1B, member RAS oncogene family)
Signalling relations curated in SPIKE. Organism: Homo sapiens.

Member of: Rab GTPases (family)
Upstream: MIR107 inhibits (-) RAB1B. quantitative RT-PCR [Takahashi 2009, PMID 19688090]
Interacts with: HLA-B (Y2H) [PMID 17145710]; GOLGA2 (Y2H) [PMID 15796781]; MCC (Y2H) [PMID 17145710]; VHL (Y2H) [PMID 17145710, 17353931]; MICAL1 (Y2H) [PMID 15796781]; RUSC2 [PMID 15796781]; GDI1 (IP) [PMID 16713569]